Furazolidone
Homo sapiens, Comparative Toxicogenomics Database, MeSH D005664

Furazolidone results in increased expression of protein:
- BRCA1, CHEK1, DDIT3, HSPA5 (PMID 27996348)
- CCND1, CCND3, CDK6 (PMID 23112108)
- HMOX1, NFE2L2 (PMID 26687534)

Furazolidone results in increased expression of mRNA:
- CCND1, CCND3, CDK6 (PMID 23112108)
- CDKN1A (PMID 26687534)

Furazolidone results in decreased phosphorylation of protein:
- AKT1 (PMID 26687534)

Furazolidone results in increased activity of protein:
- CASP3 (PMID 26687534)

Furazolidone results in decreased expression of protein:
- CDKN1A (PMID 26687534)

Furazolidone results in increased expression of:
- GADD45A (PMID 26095818)

Furazolidone results in increased phosphorylation of protein:
- MAPK1 (PMID 27996348)

Furazolidone results in increased cleavage of protein:
- PARP1 (PMID 26687534)

Interactions in context:
- 2-(4-morpholinyl)-8-phenyl-4H-1-benzopyran-4-one inhibits the reaction [Furazolidone results in decreased phosphorylation of AKT1 protein] (PMID 26687534)
- IGF1 protein inhibits the reaction [Furazolidone results in decreased phosphorylation of AKT1 protein] (PMID 26687534)
- Curcumin inhibits the reaction [Furazolidone results in increased expression of BRCA1 protein] (PMID 27996348)
- CDKN1A protein inhibits the reaction [Furazolidone results in increased activity of CASP3 protein] (PMID 26687534)
- Curcumin inhibits the reaction [Furazolidone results in increased expression of CCND1 protein] (PMID 27996348)
- GADD45A mutant form inhibits the reaction [Furazolidone results in increased expression of CCND1 mRNA] (PMID 26095818)
- GADD45A mutant form inhibits the reaction [Furazolidone results in increased expression of CCND1 protein] (PMID 26095818)
- SB 203580 inhibits the reaction [Furazolidone results in increased expression of CCND1 mRNA] (PMID 23112108)
- SB 203580 inhibits the reaction [Furazolidone results in increased expression of CCND1 protein] (PMID 23112108)
- GADD45A mutant form inhibits the reaction [Furazolidone results in increased expression of CCND3 mRNA] (PMID 26095818)
- GADD45A mutant form inhibits the reaction [Furazolidone results in increased expression of CCND3 protein] (PMID 26095818)
- SB 203580 inhibits the reaction [Furazolidone results in increased expression of CCND3 mRNA] (PMID 23112108)
- SB 203580 inhibits the reaction [Furazolidone results in increased expression of CCND3 protein] (PMID 23112108)
- GADD45A mutant form inhibits the reaction [Furazolidone results in increased expression of CDK6 mRNA] (PMID 26095818)
- GADD45A mutant form inhibits the reaction [Furazolidone results in increased expression of CDK6 protein] (PMID 26095818)
- SB 203580 inhibits the reaction [Furazolidone results in increased expression of CDK6 mRNA] (PMID 23112108)
- SB 203580 inhibits the reaction [Furazolidone results in increased expression of CDK6 protein] (PMID 23112108)
- CDKN1A mutant form inhibits the reaction [Furazolidone results in increased expression of HMOX1 protein] (PMID 26687534)
- CDKN1A mutant form inhibits the reaction [Furazolidone results in increased expression of NFE2L2 protein] (PMID 26687534)
- CDKN1A protein inhibits the reaction [Furazolidone results in increased phosphorylation of PARP1 protein] (PMID 26687534)
- CDKN1A protein promotes the reaction [Furazolidone results in increased expression of HMOX1 protein] (PMID 26687534)
- CDKN1A protein promotes the reaction [Furazolidone results in increased expression of NFE2L2 protein] (PMID 26687534)
- Furazolidone promotes the reaction [Cycloheximide results in decreased expression of CDKN1A protein] (PMID 26687534)
- Curcumin inhibits the reaction [Furazolidone results in increased expression of CHEK1 protein] (PMID 27996348)
- Curcumin inhibits the reaction [Furazolidone results in increased expression of DDIT3 protein] (PMID 27996348)
- Curcumin promotes the reaction [Furazolidone results in increased expression of HMOX1 protein] (PMID 27996348)
- Curcumin inhibits the reaction [Furazolidone results in increased expression of HSPA5 protein] (PMID 27996348)
- Curcumin inhibits the reaction [Furazolidone results in increased phosphorylation of MAPK1 protein] (PMID 27996348)
- Curcumin promotes the reaction [Furazolidone results in increased expression of NFE2L2 protein] (PMID 27996348)

Effects on cell and tissue processes:
- CDKN1A mutant form promotes the reaction [Furazolidone results in increased apoptotic process], in Hep G2 Cells (PMID 26687534)
- CDKN1A protein inhibits the reaction [Furazolidone results in increased apoptotic process], in Hep G2 Cells (PMID 26687534)
- Furazolidone results in increased apoptotic process, in Hep G2 Cells (PMID 26687534)
- CDKN1A mutant form promotes the reaction [Furazolidone results in increased cell death], in Hep G2 Cells (PMID 26687534)
- CDKN1A protein inhibits the reaction [Furazolidone results in increased cell death], in Hep G2 Cells (PMID 26687534)
- Furazolidone results in increased cell death, in Hep G2 Cells (PMID 26687534)
- Furazolidone results in decreased cell population proliferation, in Hep G2 Cells (PMID 23112108, 26095818)
- GADD45A mutant form inhibits the reaction [Furazolidone results in decreased cell population proliferation], in Hep G2 Cells (PMID 26095818)
- SB 203580 inhibits the reaction [Furazolidone results in decreased cell population proliferation], in Hep G2 Cells (PMID 23112108)
- Curcumin inhibits the reaction [Furazolidone results in increased negative regulation of cell growth], in Hepatocytes (PMID 27996348)
- Furazolidone results in increased negative regulation of cell growth, in Hepatocytes (PMID 27996348)
- Furazolidone results in increased negative regulation of mitotic cell cycle, in Hep G2 Cells (PMID 23112108, 26095818)
- GADD45A mutant form inhibits the reaction [Furazolidone results in increased negative regulation of mitotic cell cycle], in Hep G2 Cells (PMID 26095818)
- SB 203580 inhibits the reaction [Furazolidone results in increased negative regulation of mitotic cell cycle], in Hep G2 Cells (PMID 23112108)
- CDKN1A mutant form promotes the reaction [Furazolidone results in increased reactive oxygen species biosynthetic process], in Hep G2 Cells (PMID 26687534)
- CDKN1A protein inhibits the reaction [Furazolidone results in increased reactive oxygen species biosynthetic process], in Hep G2 Cells (PMID 26687534)
- Furazolidone results in increased reactive oxygen species biosynthetic process, in Hep G2 Cells (PMID 26687534)
- Curcumin inhibits the reaction [Furazolidone results in increased regulation of response to endoplasmic reticulum stress], in Hepatocytes (PMID 27996348)
- Furazolidone results in increased regulation of response to endoplasmic reticulum stress, in Hepatocytes (PMID 27996348)
